Pathway figure: Microcystin Contamination in Irrigation Water and Health Risk
Paper: Microcystin Contamination in Irrigation Water and Health Risk. Mohammed Haida, et al. Toxins (Basel). 2024 Apr;16(4). PMC11054416, F3

Caption: Glutathione metabolic pathway for microcystin-LR [132]
